Possible Mus musculus genes, matched automatically to the figure's text: Arnt, oh, Vhl

Caption: PHD3 acts within endothelial cells to suppress excessive IFN-γ signaling via a HIF-dependent pathway. By attenuating downstream pro-inflammatory programs, endothelial PHD3 mitigates maladaptive immune activation and promotes kidney repair
Paper: Endothelial Prolyl Hydroxylase 3 Mitigates Maladaptive Inflammation to Promote Post-Ischemic Kidney Repair. Rajni Sharma, et al. Kidney Int. 2026 Jun;109(6). PMC13235019, F8
Pathway figure: Endothelial PHD3-dependent regulation of post-ischemic kidney repair
